linoleoyl-coenzyme A
Homo sapiens, Comparative Toxicogenomics Database, MeSH C026562

Interactions in context:
- linoleoyl-coenzyme A binds to and results in decreased activity of GSTA1 protein (PMID 10542059)
- linoleoyl-coenzyme A binds to and results in increased activity of PPARA protein (PMID 11139385)
- linoleoyl-coenzyme A binds to and results in increased activity of PPARG protein (PMID 11139385)
